Curated chemical-gene interactions, Comparative Toxicogenomics Database
Organism: Rattus norvegicus

The compound results in increased expression of mRNA:
- Sult1a1, Sult2a1 (PMID 16443358)
- Tnf (PMID 29879413)

The compound results in increased activity of protein:
- Sult1a1, Sult2a1 (PMID 16443358)

The compound results in decreased expression of protein:
- Eif2s1 (PMID 29879413)

The compound results in increased expression of protein:
- Hspa5 (PMID 29879413)

The compound results in decreased phosphorylation of protein:
- Rela (PMID 29879413)

Interactions in context:
- the compound inhibits the reaction [1,2-Dimethylhydrazine results in decreased expression of ATF4 protein] (PMID 29879413)
- the compound inhibits the reaction [Dust results in increased expression of ATG7 protein] (PMID 37183931)
- the compound inhibits the reaction [bisphenol A results in increased expression of BAX protein] (PMID 38513920)
- the compound inhibits the reaction [Ethanol results in increased expression of BAX protein] (PMID 32151596)
- the compound inhibits the reaction [sodium arsenite results in increased expression of BAX mRNA] (PMID 24497207)
- [the compound co-treated with bisphenol A] results in increased expression of BCL2 protein (PMID 38513920)
- the compound inhibits the reaction [Ethanol results in decreased expression of BCL2 protein] (PMID 32151596)
- the compound inhibits the reaction [sodium arsenite results in decreased expression of BCL2 mRNA] (PMID 24497207)
- the compound inhibits the reaction [Ethanol results in increased expression of CASP3 protein] (PMID 32151596)
- the compound inhibits the reaction [Ethanol results in increased expression of CASP9 protein] (PMID 32151596)
- the compound inhibits the reaction [bisphenol A results in decreased activity of CAT protein] (PMID 38513920)
- the compound inhibits the reaction [Ethanol results in decreased activity of CAT protein] (PMID 32151596)
- the compound inhibits the reaction [sodium arsenite results in decreased activity of CAT protein] (PMID 23194016)
- the compound inhibits the reaction [Isoproterenol results in increased expression of CRP protein] (PMID 38439645)
- the compound inhibits the reaction [bisphenol A results in decreased expression of CYP11A1 protein] (PMID 38513920)
- the compound inhibits the reaction [Ethanol results in increased expression of CYP2E1 protein] (PMID 32151596)
- the compound inhibits the reaction [1,2-Dimethylhydrazine results in decreased phosphorylation of EIF2AK3 protein] (PMID 29879413)
- [1,2-Dimethylhydrazine co-treated with the compound] results in decreased expression of EIF2S1 protein (PMID 29879413)
- the compound inhibits the reaction [1,2-Dimethylhydrazine results in decreased phosphorylation of EIF2S1 protein] (PMID 29879413)
- the compound inhibits the reaction [1,2-Dimethylhydrazine results in increased expression of FGF2 protein] (PMID 29879413)
- the compound inhibits the reaction [bisphenol A results in decreased expression of FSHB protein] (PMID 38513920)
- the compound inhibits the reaction [Dust results in increased expression of GPT protein] (PMID 37183931)
- the compound inhibits the reaction [Ethanol results in decreased activity of GSR protein] (PMID 32151596)
- the compound inhibits the reaction [sodium arsenite results in decreased activity of GSR protein] (PMID 23194016)
- the compound inhibits the reaction [bisphenol A results in increased expression of HMOX1 protein] (PMID 38513920)
- the compound inhibits the reaction [Ethanol results in decreased expression of HMOX1 protein] (PMID 32151596)
- the compound inhibits the reaction [bisphenol A results in decreased expression of HSD17B3 protein] (PMID 38513920)
- the compound inhibits the reaction [1,2-Dimethylhydrazine results in increased expression of HSPA5 protein] (PMID 29879413)
- the compound inhibits the reaction [bisphenol A results in decreased expression of IL10 protein] (PMID 38513920)
- the compound inhibits the reaction [bisphenol A results in increased expression of IL1B protein] (PMID 38513920)
- the compound inhibits the reaction [Isoproterenol results in increased expression of IL1B mRNA] (PMID 38439645)
- the compound inhibits the reaction [sodium arsenite results in increased expression of IL1B mRNA] (PMID 24497207)
- the compound inhibits the reaction [1,2-Dimethylhydrazine results in increased expression of IL6 mRNA] (PMID 29879413)
- the compound inhibits the reaction [bisphenol A results in increased expression of IL6 protein] (PMID 38513920)
- the compound inhibits the reaction [Isoproterenol results in increased expression of IL6 mRNA] (PMID 38439645)
- the compound inhibits the reaction [sodium arsenite results in increased expression of IL6 mRNA] (PMID 24497207)
- the compound inhibits the reaction [bisphenol A results in decreased expression of LHB protein] (PMID 38513920)
- the compound inhibits the reaction [sodium arsenite results in increased expression of MAPK14 mRNA] (PMID 24497207)
- the compound inhibits the reaction [sodium arsenite results in increased expression of MAPK8 mRNA] (PMID 24497207)
- the compound inhibits the reaction [Dust results in decreased expression of MIR20B mRNA] (PMID 37183931)
- the compound inhibits the reaction [Dust results in increased expression of MIR34A mRNA] (PMID 37183931)
- [Dust co-treated with the compound] results in increased expression of NFE2L2 mRNA (PMID 37183931)
- the compound inhibits the reaction [bisphenol A results in increased expression of NFE2L2 protein] (PMID 38513920)
- the compound inhibits the reaction [Ethanol results in decreased expression of NFE2L2 protein] (PMID 32151596)
- the compound promotes the reaction [Dust results in increased expression of NFE2L2 mRNA] (PMID 37183931)
- the compound inhibits the reaction [1,2-Dimethylhydrazine results in increased phosphorylation of NFKBIA protein] (PMID 29879413)
- the compound inhibits the reaction [1,2-Dimethylhydrazine results in increased expression of PTGER2 mRNA] (PMID 29879413)
- the compound inhibits the reaction [1,2-Dimethylhydrazine results in increased expression of PTGS2 mRNA] (PMID 29879413)
- the compound inhibits the reaction [bisphenol A results in increased expression of PTGS2 protein] (PMID 38513920)
- the compound inhibits the reaction [1,2-Dimethylhydrazine results in increased phosphorylation of RELA protein] (PMID 29879413)
- the compound inhibits the reaction [sodium arsenite results in increased expression of RELA mRNA] (PMID 24497207)
- the compound inhibits the reaction [bisphenol A results in decreased expression of STAR protein] (PMID 38513920)
- the compound inhibits the reaction [sodium arsenite results in increased expression of TGFB1 mRNA] (PMID 24497207)
- the compound inhibits the reaction [1,2-Dimethylhydrazine results in increased expression of TNF mRNA] (PMID 29879413)
- the compound inhibits the reaction [bisphenol A results in increased expression of TNF protein] (PMID 38513920)
- the compound inhibits the reaction [Dust results in increased expression of TNF protein] (PMID 37183931)
- the compound inhibits the reaction [Isoproterenol results in increased expression of TNF mRNA] (PMID 38439645)
- the compound inhibits the reaction [sodium arsenite results in increased expression of TNF mRNA] (PMID 24497207)
- the compound inhibits the reaction [bisphenol A results in increased expression of TP53 protein] (PMID 38513920)
- the compound inhibits the reaction [1,2-Dimethylhydrazine results in increased expression of VEGFA protein] (PMID 29879413)

Effects on cell and tissue processes:
- [methylmercuric chloride affects amino acid biosynthetic process] which results in decreased abundance of the compound, in Feces (PMID 31918252)
- the compound inhibits the reaction [Isoproterenol results in increased calcium-dependent ATPase activity], in Heart (PMID 38439645)
- the compound inhibits the reaction [[Isoproterenol affects calcium ion homeostasis] which results in decreased abundance of Calcium], in Heart (PMID 38439645)
- the compound inhibits the reaction [[Isoproterenol affects calcium ion homeostasis] which results in decreased abundance of Calcium], in Serum (PMID 38439645)
- the compound inhibits the reaction [1,2-Dimethylhydrazine results in increased cell population proliferation], in Colon (PMID 29879413)
- the compound inhibits the reaction [Ethanol results in decreased cell redox homeostasis], in Liver (PMID 32151596)
- the compound inhibits the reaction [[Ethanol results in decreased cell redox homeostasis] which results in decreased abundance of Ascorbic Acid], in Liver (PMID 32151596)
- the compound inhibits the reaction [[Ethanol results in decreased cell redox homeostasis] which results in decreased abundance of Vitamin A], in Liver (PMID 32151596)
- the compound inhibits the reaction [[Ethanol results in decreased cell redox homeostasis] which results in decreased abundance of Vitamin E], in Liver (PMID 32151596)
- the compound inhibits the reaction [sodium arsenite affects cholesterol homeostasis], in Heart (PMID 23194016)
- the compound inhibits the reaction [[bisphenol A results in increased detection of oxidative stress] which results in decreased abundance of Glutathione], in Testis (PMID 38513920)
- the compound inhibits the reaction [[bisphenol A results in increased detection of oxidative stress] which results in increased abundance of Malondialdehyde], in Testis (PMID 38513920)
- the compound inhibits the reaction [[Dust results in increased detection of oxidative stress] which results in increased abundance of Malondialdehyde], in Liver (PMID 37183931)
- the compound inhibits the reaction [[Isoproterenol results in increased detection of oxidative stress] which results in decreased abundance of Ascorbic Acid], in Plasma (PMID 38439645)
- the compound inhibits the reaction [[Isoproterenol results in increased detection of oxidative stress] which results in decreased abundance of Glutathione], in Plasma (PMID 38439645)
- the compound inhibits the reaction [[Isoproterenol results in increased detection of oxidative stress] which results in decreased abundance of Vitamin E], in Plasma (PMID 38439645)
- the compound inhibits the reaction [[Isoproterenol results in increased detection of oxidative stress] which results in increased abundance of Thiobarbituric Acid Reactive Substances], in Plasma (PMID 38439645)
- the compound inhibits the reaction [Ethanol results in increased glutathione metabolic process], in Liver (PMID 32151596)
- the compound inhibits the reaction [[Ethanol results in increased glutathione metabolic process] which results in decreased abundance of Glutathione], in Liver (PMID 32151596)
- the compound inhibits the reaction [sodium arsenite affects glutathione metabolic process], in Heart (PMID 23194016)
- the compound inhibits the reaction [bisphenol A results in decreased glutathione peroxidase activity], in Testis (PMID 38513920)
- the compound inhibits the reaction [[Ethanol results in increased negative regulation of transferase activity] which results in decreased glutathione transferase activity], in Liver (PMID 32151596)
- the compound inhibits the reaction [[Isoproterenol results in increased regulation of heart rate] which results in increased heart contraction], in Heart (PMID 38439645)
- the compound inhibits the reaction [[Isoproterenol affects homocysteine metabolic process] which results in increased abundance of Homocysteine], in Plasma (PMID 38439645)
- the compound inhibits the reaction [Dust results in increased leukocyte migration involved in inflammatory response], in Liver (PMID 37183931)
- the compound inhibits the reaction [sodium arsenite results in increased membrane lipid catabolic process], in Heart (PMID 23194016)
- the compound inhibits the reaction [bisphenol A results in increased necrotic cell death], in Spermatocytes (PMID 38513920)
- the compound inhibits the reaction [sodium arsenite affects negative regulation of catalase activity], in Heart (PMID 23194016)
- the compound inhibits the reaction [Ethanol results in increased negative regulation of glutathione peroxidase activity], in Liver (PMID 32151596)
- the compound inhibits the reaction [sodium arsenite affects negative regulation of glutathione peroxidase activity], in Heart (PMID 23194016)
- the compound inhibits the reaction [Ethanol results in increased negative regulation of superoxide dismutase activity], in Liver (PMID 32151596)
- the compound inhibits the reaction [sodium arsenite affects negative regulation of superoxide dismutase activity], in Heart (PMID 23194016)
- the compound inhibits the reaction [Ethanol results in increased negative regulation of transferase activity], in Liver (PMID 32151596)
- the compound inhibits the reaction [Ethanol results in increased positive regulation of apoptotic process], in Liver (PMID 32151596)
- the compound inhibits the reaction [sodium arsenite affects positive regulation of apoptotic process], in Heart (PMID 23194016)
- the compound inhibits the reaction [Amitrole promotes the reaction [Glyoxal results in increased positive regulation of cell death]], in Hepatocytes, Cells, Cultured (PMID 25446858)
- the compound inhibits the reaction [Amitrole promotes the reaction [Pyruvaldehyde results in increased positive regulation of cell death]], in Hepatocytes, Cells, Cultured (PMID 25446858)
- the compound inhibits the reaction [Disulfiram promotes the reaction [Glyoxal results in increased positive regulation of cell death]], in Hepatocytes, Cells, Cultured (PMID 25446858)
- the compound inhibits the reaction [Glutathione deficiency promotes the reaction [Glyoxal results in increased positive regulation of cell death]], in Hepatocytes, Cells, Cultured (PMID 25446858)
- the compound inhibits the reaction [Glutathione deficiency promotes the reaction [Pyruvaldehyde results in increased positive regulation of cell death]], in Hepatocytes, Cells, Cultured (PMID 25446858)
- the compound inhibits the reaction [Glyoxal results in increased positive regulation of cell death], in Hepatocytes, Cells, Cultured (PMID 25446858)
- the compound inhibits the reaction [Hydrogen Peroxide promotes the reaction [Glyoxal results in increased positive regulation of cell death]], in Hepatocytes, Cells, Cultured (PMID 25446858)
- the compound inhibits the reaction [Hydrogen Peroxide promotes the reaction [Pyruvaldehyde results in increased positive regulation of cell death]], in Hepatocytes, Cells, Cultured (PMID 25446858)
- the compound inhibits the reaction [Pyruvaldehyde results in increased positive regulation of cell death], in Hepatocytes, Cells, Cultured (PMID 25446858)
- the compound inhibits the reaction [Ethanol results in increased positive regulation of ERK1 and ERK2 cascade], in Liver (PMID 32151596)
- the compound inhibits the reaction [Ethanol results in increased positive regulation of JNK cascade], in Liver (PMID 32151596)
- the compound inhibits the reaction [Ethanol results in increased positive regulation of lipid metabolic process], in Liver (PMID 32151596)
- the compound inhibits the reaction [[Ethanol results in increased positive regulation of lipid metabolic process] which results in increased abundance of Alkadienes], in Liver (PMID 32151596)
- the compound inhibits the reaction [[Ethanol results in increased positive regulation of lipid metabolic process] which results in increased abundance of Thiobarbituric Acid Reactive Substances], in Liver (PMID 32151596)
- the compound inhibits the reaction [Amitrole promotes the reaction [Glyoxal results in decreased positive regulation of mitochondrial membrane potential]], in Hepatocytes, Cells, Cultured (PMID 25446858)
- the compound inhibits the reaction [Amitrole promotes the reaction [Pyruvaldehyde results in decreased positive regulation of mitochondrial membrane potential]], in Hepatocytes, Cells, Cultured (PMID 25446858)
- the compound inhibits the reaction [Disulfiram promotes the reaction [Glyoxal results in decreased positive regulation of mitochondrial membrane potential]], in Hepatocytes, Cells, Cultured (PMID 25446858)
- the compound inhibits the reaction [Glutathione deficiency promotes the reaction [Glyoxal results in decreased positive regulation of mitochondrial membrane potential]], in Hepatocytes, Cells, Cultured (PMID 25446858)
- the compound inhibits the reaction [Glutathione deficiency promotes the reaction [Pyruvaldehyde results in decreased positive regulation of mitochondrial membrane potential]], in Hepatocytes, Cells, Cultured (PMID 25446858)
- the compound inhibits the reaction [Glyoxal results in decreased positive regulation of mitochondrial membrane potential], in Hepatocytes, Cells, Cultured (PMID 25446858)
- the compound inhibits the reaction [Hydrogen Peroxide promotes the reaction [Glyoxal results in decreased positive regulation of mitochondrial membrane potential]], in Hepatocytes, Cells, Cultured (PMID 25446858)
- the compound inhibits the reaction [Hydrogen Peroxide promotes the reaction [Pyruvaldehyde results in decreased positive regulation of mitochondrial membrane potential]], in Hepatocytes, Cells, Cultured (PMID 25446858)
- the compound inhibits the reaction [Pyruvaldehyde results in decreased positive regulation of mitochondrial membrane potential], in Hepatocytes, Cells, Cultured (PMID 25446858)
- the compound inhibits the reaction [Ethanol results in increased positive regulation of p38MAPK cascade], in Liver (PMID 32151596)
- the compound inhibits the reaction [Amitrole promotes the reaction [Glyoxal results in increased positive regulation of reactive oxygen species biosynthetic process]], in Hepatocytes, Cells, Cultured (PMID 25446858)
- the compound inhibits the reaction [Amitrole promotes the reaction [Pyruvaldehyde results in increased positive regulation of reactive oxygen species biosynthetic process]], in Hepatocytes, Cells, Cultured (PMID 25446858)
- the compound inhibits the reaction [Disulfiram promotes the reaction [Glyoxal results in increased positive regulation of reactive oxygen species biosynthetic process]], in Hepatocytes, Cells, Cultured (PMID 25446858)
- the compound inhibits the reaction [Glutathione deficiency promotes the reaction [Glyoxal results in increased positive regulation of reactive oxygen species biosynthetic process]], in Hepatocytes, Cells, Cultured (PMID 25446858)
- the compound inhibits the reaction [Glutathione deficiency promotes the reaction [Pyruvaldehyde results in increased positive regulation of reactive oxygen species biosynthetic process]], in Hepatocytes, Cells, Cultured (PMID 25446858)
- the compound inhibits the reaction [Glyoxal results in increased positive regulation of reactive oxygen species biosynthetic process], in Hepatocytes, Cells, Cultured (PMID 25446858)
- the compound inhibits the reaction [Hydrogen Peroxide promotes the reaction [Glyoxal results in increased positive regulation of reactive oxygen species biosynthetic process]], in Hepatocytes, Cells, Cultured (PMID 25446858)
- the compound inhibits the reaction [Hydrogen Peroxide promotes the reaction [Pyruvaldehyde results in increased positive regulation of reactive oxygen species biosynthetic process]], in Hepatocytes, Cells, Cultured (PMID 25446858)
- the compound inhibits the reaction [Pyruvaldehyde results in increased positive regulation of reactive oxygen species biosynthetic process], in Hepatocytes, Cells, Cultured (PMID 25446858)
- the compound inhibits the reaction [[Isoproterenol affects potassium ion homeostasis] which results in decreased abundance of Potassium], in Heart (PMID 38439645)
- the compound inhibits the reaction [[Isoproterenol affects potassium ion homeostasis] which results in decreased abundance of Potassium], in Serum (PMID 38439645)
- the compound inhibits the reaction [Isoproterenol results in decreased P-type sodium:potassium-exchanging transporter activity], in Heart (PMID 38439645)
- the compound inhibits the reaction [[Isoproterenol affects sodium ion homeostasis] which results in increased abundance of Sodium], in Heart (PMID 38439645)
- the compound inhibits the reaction [[Isoproterenol affects sodium ion homeostasis] which results in increased abundance of Sodium], in Serum (PMID 38439645)
- the compound inhibits the reaction [bisphenol A results in decreased sperm motility], in Epididymis, Spermatozoa (PMID 38513920)
- the compound inhibits the reaction [bisphenol A results in decreased superoxide dismutase activity], in Testis (PMID 38513920)
- the compound inhibits the reaction [[bisphenol A affects testosterone biosynthetic process] which results in decreased abundance of Testosterone], in Serum (PMID 38513920)
- the compound inhibits the reaction [sodium arsenite affects triglyceride homeostasis], in Heart (PMID 23194016)
- the compound inhibits the reaction [[Dust affects triglyceride metabolic process] which results in increased abundance of Triglycerides], in Serum (PMID 37183931)

Compound: p-coumaric acid (MeSH C495469)
